MNXR165164: reaction in the MetaNetX namespace

Reaction: 3-dehydro-D-glucose (MNXM36393) = 3-dehydrolevoglucosan (MNXM747795) + H2O (WATER)
Mass and charge balanced.
Compounds:
- 3-dehydro-D-glucose (MNXM36393; chebi:55402), C6H10O6, charge 0, SMILES O=C1[C@@H](O)C(O)O[C@H](CO)[C@H]1O
- 3-dehydrolevoglucosan (MNXM747795; chebi:144894), C6H8O5, charge 0, SMILES O=C1[C@@H](O)[C@@H]2OC[C@@H](O2)[C@H]1O
- H2O (WATER; mnx:WATER), H2O, charge 0, SMILES [H]O[H]

The same reaction in each source database:
- MetaCyc RXN-20953: 3-dehydrolevoglucosan + H2O => 3-dehydro-D-glucopyranose
